RHEA:13477: tryptophan dehydrogenase

Enzyme classification: EC 1.4.1.19, tryptophan dehydrogenase
Equation: L-tryptophan + NADP(+) + H2O = indole-3-pyruvate + NH4(+) + NADPH + H(+)
Left side:
- L-tryptophan [L-tryptophan zwitterion]: CHEBI:57912; formula C11H12N2O2, charge 0; SMILES [NH3+][C@@H](Cc1c[nH]c2ccccc12)C(=O)[O-]
- NADP(+) [NADP(3−)]: CHEBI:58349; formula C21H25N7O17P3, charge -3; SMILES NC(=O)c1ccc[n+]([C@@H]2O[C@H](COP(=O)([O-])OP(=O)([O-])OC[C@H]3O[C@@H](n4cnc5c(N)ncnc54)[C@H](OP(=O)([O-])[O-])[C@@H]3O)[C@@H](O)[C@H]2O)c1
- H2O [water]: CHEBI:15377; formula H2O, charge 0; SMILES O
Right side:
- indole-3-pyruvate [3-(indol-3-yl)pyruvate]: CHEBI:17640; formula C11H8NO3, charge -1; SMILES O=C([O-])C(=O)Cc1c[nH]c2ccccc12
- NH4(+) [ammonium]: CHEBI:28938; formula H4N, charge 1; SMILES [NH4+]
- NADPH [NADPH(4−)]: CHEBI:57783; formula C21H26N7O17P3, charge -4; SMILES NC(=O)C1=CN([C@@H]2O[C@H](COP(=O)([O-])OP(=O)([O-])OC[C@H]3O[C@@H](n4cnc5c(N)ncnc54)[C@H](OP(=O)([O-])[O-])[C@@H]3O)[C@@H](O)[C@H]2O)C=CC1
- H(+) [hydron]: CHEBI:15378; formula H, charge 1; SMILES [H+]
Reaction SMILES (left to right): [NH3+][C@@H](CC1=CNC2=C1C=CC=C2)C(=O)[O-].NC(=O)C1=CC=C[N+]([C@@H]2O[C@H](COP(=O)([O-])OP(=O)([O-])OC[C@H]3O[C@@H](N4C=NC5=C4N=CN=C5N)[C@H](OP(=O)([O-])[O-])[C@@H]3O)[C@@H](O)[C@H]2O)=C1.[H]O[H]>>O=C([O-])C(=O)CC1=CNC2=C1C=CC=C2.[H][N+]([H])([H])[H].NC(=O)C1=CN([C@@H]2O[C@H](COP(=O)([O-])OP(=O)([O-])OC[C@H]3O[C@@H](N4C=NC5=C4N=CN=C5N)[C@H](OP(=O)([O-])[O-])[C@@H]3O)[C@@H](O)[C@H]2O)C=CC1.[H+]
Status: approved, chemically balanced.
Gene Ontology function: GO:0050363 L-tryptophan dehydrogenase [NAD(P)+] activity
Cross-references: MetaCyc N-METHYLALANINE-DEHYDROGENASE-RXN; KEGG R00676
Comment: Published in: Vackova, K., Mehta, A. and Kutacek, M. Tryptophan aminotransferase and tryptophan dehydrogenase - activities in some cell compartments of spinach leaves - the effect of calcium-ions on tryptophan dehydrogenase. Biol. Plant. 27 (1985) 154–158.
Specific form of: a secondary alkyl amine + NADP(+) + H2O = a ketone + NH4(+) + NADPH + H(+) (RHEA:74179)
